Organism: Escherichia coli K-12
Assembly: Heterononamer

Components:
1. menaquinone (CHEBI:16374), 1 copy
2. heme (CHEBI:30413), 6 copies
3. tetra-mu3-sulfido-tetrairon(0) (CHEBI:33725), 15 copies
4. Mo(=O)-bis(molybdopterin guanine dinucleotide)(4-) (CHEBI:60539), 3 copies
5. fdnH (Formate dehydrogenase, nitrate-inducible, iron-sulfur subunit, UniProt P0AAJ3), 3 copies
6. fdnI (Formate dehydrogenase, nitrate-inducible, cytochrome b556(Fdn) subunit, UniProt P0AEK7), 3 copies
7. fdnG (Formate dehydrogenase, nitrate-inducible, major subunit, UniProt P24183), 3 copies

EC: 1.17.5.3
Rhea reactions: RHEA:48592
PDB structures: 1kqf, 1kqg
Evidence: physical interaction evidence used in manual assertion (ECO:0000353); intact:EBI-6894318
References: PMID 11884747

Complex: Formate dehydrogenase N complex
Complex Portal accession: CPX-1975
Also called: Formate dehydrogenase-N complex; FDH-N complex; FdnGHI complex; Nitrate-inducible Fdn complex; Nitrate-inducible formate dehydrogenase complex; Formate:quinone oxidoreductase

Formate:quinone oxidoreductase involved in electron transport during anaerobic respiration, induced anaerobically in the presence of nitrate. Uses formate as major electron donor during anaerobic respiration, when nitrate is used as electron acceptor.

Properties: MW approximately 510 kDa. Contains at least 11 redox centers aligned in a single chain. Electrons are passed from formate dehydrogenase-N (Fdh-N) complex to nitrate reductase (NarGHI, CPX-1974) complex via a quinone-quinol (hydroquinone) redox reaction. The molybdopterin cofactor Mo-bisMGD receives electrons from formate, passes them down a Fe-S cluster chain to the periplasmic heme, from there to the cytoplasmic heme from where it is transferred to quinone on FdnI. Quinol transports the electrons to the NarGHI complex. The collaboration of these two complexes contributes to the proton motive force: electrons are ultimately donated to Fdh-N by formate in the periplasm, transported to the cytoplasm and accepted by nitrate. Hydrogen ions are transported in the opposite direction: Quinone is reduced to quinol by cytoplasmic protons which are in turn released into the periplasm when quinol is oxidized to quinone.

Gene Ontology: membrane (GO:0016020); formate dehydrogenase complex (GO:0009326); formate oxidation (GO:0015944); anaerobic electron transport chain (GO:0019645); formate dehydrogenase (quinone) activity (GO:0036397); heme oxidation (GO:0006788); electron transfer activity (GO:0009055)